Automatic matches of the figure's words to Homo sapiens gene names (unchecked): FANCL, ATR, CASP3, FANCD2, ERCC5, CASP9, BRCA2, ERCC6, ATM, TP53, TP53BP1, BCL2, RAD51, TERT

Caption: Network displaying key genes involved in apoptosis, DSB repair, Fanconi anemia pathway and homologous recombination. Each node is clickable and linked to a pathway in ZFIN (write to the corresponding author for a hyperlinked version of the figure). Gray lines indicate which pathway a certain gene belongs to. Blue lines indicate pathway associations between genes. Multiple blue lines indicate data from multiple sources. Network was constructed using GeneMANIA.
Paper: The Zebrafish as an Emerging Model to Study DNA Damage in Aging, Cancer and Other Diseases. Maria Luisa Cayuela, et al. Front Cell Dev Biol. 2018;6:178. PMC6335974, FIGURE 1
Pathway figure: Network displaying key genes involved in apoptosis, DSB repair, Fanconi anemia pathway and homologous recombination
